Pathway figure: Inhibition of IFN-I response by SARS-CoV-2 APs
Paper: Hidden players of COVID-19: the evolving roles of SARS-CoV-2 accessory proteins. Miguel Padilla-Blanco, et al. Front Immunol. 2025 Nov 28;16(NA). PMC12698434, F2
Candidate Homo sapiens genes, from OCR of the figure and alias matching: ACE2, JAK1, TYK2, JAK2, USP29, SOCS1, HUWE1, STAT1, STAT2, CASP3, UBR5, PGAM5, MAVS, TRAF6, TBK1, IRF9, IRF3, HSP90B1, KPNA2, RNF121

Caption: Inhibition of IFN-I response by SARS-CoV-2 APs. Schematic diagram illustrating the roles of SARS-CoV-2 APs in inhibiting the IFN-I response from viral entry and internalization of its genetic material onward. The left cell represents the signalling cascade leading to IFN-I production, whereas the right cell depicts the downstream signalling pathway leading to the expression of ISGs. The antiviral state is indicated in both cells to emphasize the autocrine (left) and paracrine (right) nature of IFN-I response. Inconclusive results are indicated with an asterisk (*). Figure created with Biorender.com
